Lipopolysaccharide biosynthesis (SABIO-RK pathway)

1. UDPglucose + Lipopolysaccharide <-> UDP + D-Glucosyllipopolysaccharide
   lipopolysaccharide glucosyltransferase I (EC 2.4.1.58): Salmonella typhimurium
   lipopolysaccharide glucosyltransferase II (EC 2.4.1.73): Escherichia coli
2. UDP-D-glucose + Lipopolysaccharide <-> UDP + D-Glucosyllipopolysaccharide
3. UDP-N-acetyl-D-glucosamine + Lipopolysaccharide <-> UDP + N-Acetyl-D-glucosaminyllipopolysaccharide
   Hexosyltransferases (EC 2.4.1): Escherichia coli
4. H2O + 3-Deoxy-D-manno-octulosonate 8-phosphate <-> Phosphate + 3-Deoxy-D-manno-octulosonate
   3-deoxy-manno-octulosonate-8-phosphatase (EC 3.1.3.45): Escherichia coli kdsC (A0A140N5J7), kdsC (P0ABZ4)
   activators (+): Co2+; Mg2+
   inhibitors (-): Cl-; Ethylenediaminetetraacetic acid
   cofactors: Mg2+
5. Phosphate + 3-Deoxy-D-manno-octulosonate 8-phosphate <-> Phosphoenolpyruvate + H2O + D-Arabinose 5-phosphate
   3-deoxy-8-phosphooctulonate synthase (EC 2.5.1.55): Aquifex pyrophilus kdsA (Q8GLK7); Escherichia coli kdsA (P0A715); Helicobacter pylori kdsA (P56060), kdsA (Q9ZN55)
   3-deoxy-7-phosphoheptulonate synthase (EC 2.5.1.54): Pyrococcus furiosus
   activators (+): Cd2+; Mn2+
   inhibitors (-): 1,10-Phenanthroline; Ethylenediaminetetraacetic acid; Pyridine 2,6-dicarboxylate
   cofactors: Cd2+; Co2+; Cu2+; Zn2+
6. H2O + UDP-2,3-bis(3-hydroxytetradecanoyl)glucosamine <-> UMP + 2,3-Bis(3-hydroxytetradecanoyl)-beta-D-glucosaminyl 1-phosphate
7. Holo-[acyl-carrier protein] + UDP-2,3-bis(3-hydroxytetradecanoyl)glucosamine <-> (3R)-3-Hydroxytetradecanoyl-[acyl-carrier protein] + UDP-3-O-(3-hydroxytetradecanoyl)-D-glucosamine
   UDP-3-O-(3-hydroxymyristoyl)glucosamine N-acyltransferase (EC 2.3.1.191): Escherichia coli lpxD (P21645)
   inhibitors (-): (R)-3-Hydroxylauroyl-methylphosphopantetheine; Ca2+; Mg2+; UDP-2-N-[(R)-3-hydroxymyristoyl]-alpha-D-glucosamine
8. 2,3-Bis(3-hydroxytetradecanoyl)-beta-D-glucosaminyl 1-phosphate + UDP-2,3-bis(3-hydroxytetradecanoyl)glucosamine <-> UDP + 2,3,2',3'-Tetrakis(3-hydroxytetradecanoyl)-D-glucosaminyl-1,6-beta- D-glucosamine 1-phosphate
   lipid-A-disaccharide synthase (EC 2.4.1.182): Escherichia coli lpxB (P10441)
9. UDP-N-acetyl-D-glucosamine + (3R)-3-Hydroxytetradecanoyl-[acyl-carrier protein] <-> Holo-[acyl-carrier protein] + UDP-3-O-(3-hydroxytetradecanoyl)-N-acetylglucosamine
10. Sedoheptulose 7-phosphate <-> D-Glycero-D-manno-heptose 7-phosphate
11. Phosphoenolpyruvate + H2O + D-Erythrose 4-phosphate <-> Phosphate + 2-Dehydro-3-deoxy-D-arabino-heptonate 7-phosphate
   3-deoxy-7-phosphoheptulonate synthase (EC 2.5.1.54): Escherichia coli aroG (P0AB91); Mycobacterium tuberculosis aroG (O53512); Pyrococcus furiosus; Vigna radiata
   3-deoxy-8-phosphooctulonate synthase (EC 2.5.1.55): Escherichia coli kdsA (P0A715)
   activators (+): Mn2+
   inhibitors (-): Caffeate; L-Arogenate; Prephenate
   cofactors: Co2+; Cu2+; Mn2+; Zn2+
12. CTP + 3-Deoxy-D-manno-octulosonate <-> Diphosphate + CMP-3-deoxy-D-manno-octulosonate
   3-deoxy-manno-octulosonate cytidylyltransferase (EC 2.7.7.38): Escherichia coli kdsB (P04951)
   inhibitors (-): Ethylenediaminetetraacetic acid
13. Phosphoenolpyruvate + H2O + 2-Deoxy-D-ribose 5-phosphate <-> Phosphate + 3,5-Dideoxy-D-manno-octulosonate 8-phosphate
   3-deoxy-8-phosphooctulonate synthase (EC 2.5.1.55): Escherichia coli kdsA (P0A715)
   3-deoxy-7-phosphoheptulonate synthase (EC 2.5.1.54): Pyrococcus furiosus
14. Phosphoenolpyruvate + H2O + D-Ribose 5-phosphate <-> Phosphate + 3-Deoxy-D-altro-octulosonate 8-phosphate
   3-deoxy-8-phosphooctulonate synthase (EC 2.5.1.55): Escherichia coli kdsA (P0A715)
   3-deoxy-7-phosphoheptulonate synthase (EC 2.5.1.54): Pyrococcus furiosus
15. Holo-[acyl-carrier protein] + Di[3-deoxy-D-manno-octulosonyl]-lipid A <-> Tetradecanoyl-[acp] + Lauroyl-KDO2-lipid IV(A)
16. D-Arabinose 5-phosphate <-> D-Ribulose 5-phosphate
   arabinose-5-phosphate isomerase (EC 5.3.1.13): Francisella tularensis kdsD (Q5NGP7)
   inhibitors (-): (2R,3R)-1-(Hydroxyamino)-1-oxo-4-(phosphonooxy)-2,3-butanediyl diacetate; (2R,3R)-2,3-Dihydroxy-4-(phosphonooxy)butanamide; (2R,3R)-N,2,3-Trihydroxy-4-(phosphonooxy)butanamide; (4R,5R)-N-Hydroxy-2,2-dimethyl-5-[(phosphonooxy)methyl]-1,3-dioxolane-4-carboxamide
17. ATP + 2,3,2',3'-Tetrakis(3-hydroxytetradecanoyl)-D-glucosaminyl-1,6-beta- D-glucosamine 1-phosphate <-> ADP + 2,3,2'3'-Tetrakis(3-hydroxytetradecanoyl)-D-glucosaminyl-1,6-beta-D-glucosamine 1,4'-bisphosphate
18. H2O + UDP-3-O-(3-hydroxytetradecanoyl)-N-acetylglucosamine <-> Acetate + UDP-3-O-(3-hydroxytetradecanoyl)-D-glucosamine
   UDP-3-O-acyl-N-acetylglucosamine deacetylase (EC 3.5.1.108): Escherichia coli lpxC (P0A725)
   inhibitors (-): Zn2+
   cofactors: Zn2+
19. Holo-[acyl-carrier protein] + Lauroyl-KDO2-lipid IV(A) <-> Dodecanoyl-[acyl-carrier protein] + Di[3-deoxy-D-manno-octulosonyl]-lipid IV(A)
   Kdo2-lipid IVA lauroyltransferase (EC 2.3.1.241): Escherichia coli lpxL (P0ACV0)
20. ATP + D-Glycero-D-manno-heptose 7-phosphate <-> ADP + D-Glycero-D-manno-heptose 1,7-bisphosphate
   D-glycero-beta-D-manno-heptose-7-phosphate kinase (EC 2.7.1.167): Burkholderia pseudomallei wcbL (H7C745)
   inhibitors (-): 3-Cyanochromone; 6-Bromo-3-cyanochromone
21. CMP-3-deoxy-D-manno-octulosonate + 2,3,2'3'-Tetrakis(3-hydroxytetradecanoyl)-D-glucosaminyl-1,6-beta-D-glucosamine 1,4'-bisphosphate <-> CMP + 3-Deoxy-D-manno-octulosonyl-lipid IV(A)
22. CMP-3-deoxy-D-manno-octulosonate + 3-Deoxy-D-manno-octulosonyl-lipid IV(A) <-> CMP + Di[3-deoxy-D-manno-octulosonyl]-lipid IV(A)
23. H2O + D-Glycero-D-manno-heptose 1,7-bisphosphate <-> Phosphate + D-Glycero-D-manno-heptose 1-phosphate
24. ATP + D-Glycero-D-manno-heptose 1-phosphate <-> Diphosphate + ADP-D-glycero-D-manno-heptose
25. ADP-D-glycero-D-manno-heptose <-> ADP-L-glycero-D-manno-heptose
   ADP-glyceromanno-heptose 6-epimerase (EC 5.1.3.20): Escherichia coli hldD (P67910)
   cofactors: NAD+; NADP+